MEFV (Mediterranean fever)
Signalling relations curated in SPIKE. Organism: Homo sapiens.

- Interacts with: PYCARD [PMID 11498534]